MNXR170630: mannosyl-oligosaccharide 1,3-1,6-alpha-mannosidase

Reaction: N(4)-{beta-D-GlcNAc-(1->2)-alpha-D-Man-(1->3)-[alpha-D-Man-(1->3)-[alpha-D-Man-(1->6)]-alpha-D-Man-(1->6)]-beta-D-Man-(1->4)-beta-D-GlcNAc-(1->4)-beta-D-GlcNAc}-L-asparaginyl-[protein] (MNXM1090868) + 2 H2O (WATER) = an N(4)-{beta-D-GlcNAc-(1->2)-alpha-D-Man-(1->3)-[alpha-D-Man-(1->6)]-beta-D-Man-(1->4)-beta-D-GlcNAc-(1->4)-beta-D-GlcNAc}-L-asparaginyl-[protein] (MNXM1090869) + 2 alpha-D-mannopyranose (MNXM1364106)
Not balanced or not checked.
Compounds:
- N(4)-{beta-D-GlcNAc-(1->2)-alpha-D-Man-(1->3)-[alpha-D-Man-(1->3)-[alpha-D-Man-(1->6)]-alpha-D-Man-(1->6)]-beta-D-Man-(1->4)-beta-D-GlcNAc-(1->4)-beta-D-GlcNAc}-L-asparaginyl-[protein] (MNXM1090868; rheaG:14368)
- H2O (WATER; mnx:WATER), H2O, charge 0, SMILES [H]O[H]
- an N(4)-{beta-D-GlcNAc-(1->2)-alpha-D-Man-(1->3)-[alpha-D-Man-(1->6)]-beta-D-Man-(1->4)-beta-D-GlcNAc-(1->4)-beta-D-GlcNAc}-L-asparaginyl-[protein] (MNXM1090869; rheaG:14369)
- alpha-D-mannopyranose (MNXM1364106; chebi:28729), C6H12O6, charge 0, SMILES OC[C@H]1O[C@H](O)[C@@H](O)[C@@H](O)[C@@H]1O
EC numbers: 3.2.1.114 (mannosyl-oligosaccharide 1,3-1,6-alpha-mannosidase)

The same reaction in each source database:
- Rhea 56052: N(4)-{beta-D-GlcNAc-(1->2)-alpha-D-Man-(1->3)-[alpha-D-Man-(1->3)-[alpha-D-Man-(1->6)]-alpha-D-Man-(1->6)]-beta-D-Man-(1->4)-beta-D-GlcNAc-(1->4)-beta-D-GlcNAc}-L-asparaginyl-[protein] + 2 H2O = 2 alpha-D-mannopyranose + an N(4)-{beta-D-GlcNAc-(1->2)-alpha-D-Man-(1->3)-[alpha-D-Man-(1->6)]-beta-D-Man-(1->4)-beta-D-GlcNAc-(1->4)-beta-D-GlcNAc}-L-asparaginyl-[protein]
